Organism: Homo sapiens

Regulation collected from pathway and interaction resources:
- AR (Androgen receptor) regulates transcription of [this gene product] [HTRIdb; PMID 20610535]
- FOXP3 (Forkhead box protein P3) regulates transcription of [this gene product] [HTRIdb; PMID 20554955]
- Binding partners, no direction known: FATE1 [HuRI, IntAct; PMID 21516116, 32296183]

Intercellular roles and location: intracellular, transmembrane, transmembrane predicted

Target: SMIM14
Identifier: Q96QK8
Protein name: Small integral membrane protein 14